Robo4 (MGI:MGI:1921394)
GO-CAM causal activity model. Organism: Mus musculus.

Annotated activities:
- Robo4 acts causally upstream of or within negative regulation of cell migration [PMID 12941633]
- Robo4 has protein binding [PMID 12941633]
- Robo4 has signaling receptor activity [PMID 12941633]
Other statements:
- Robo4 (located in external side of plasma membrane) [PMID 12941633]
- Robo4 (located in membrane) [PMID 11944987]